OR2C1: pathway-derived functional interactions
Reactome functional interaction network. Organism: Homo sapiens.

- OR2C1 is acted on by [activation] REEP1.
- OR2C1 is functionally linked, without direction, to [same complex, shared input] GNAL, GNB1, GNG13, RTP1, RTP2.